Category: formyl peptide
Organism: Homo sapiens
Source: HGNC, functional category of intercellular communication
Parent category: receptor

Members (3):
- FPR1, FPR2, FPR3